Vanadates
Canis lupus familiaris, Comparative Toxicogenomics Database, MeSH D014638

Interactions in context:
- Vanadates inhibits the reaction [Ouabain results in decreased secretion of REN protein] (PMID 6093556)

Effects on cell and tissue processes:
- Vanadates promotes the reaction [Ouabain results in increased renal sodium excretion], in Kidney (PMID 6093556)
